orazipone
Homo sapiens, Comparative Toxicogenomics Database, MeSH C502617

Orazipone results in decreased expression of protein:
- TNF (PMID 15589479)

Interactions in context:
- orazipone inhibits the reaction [[TNF protein co-treated with IFNG protein co-treated with IL1B protein] results in increased expression of NOS2 mRNA] (PMID 18039960)
